# KRT74
Organism: Homo sapiens
Identifier: Q7RTS7
Protein name: Keratin, type II cytoskeletal 74

Regulation collected from pathway and interaction resources:
- Binding partners, no direction known: KRT37 [HuRI, IntAct; PMID 32296183]

Intercellular roles and location: ecm, intracellular